Type: synthetic organic

Targets:
1. fibroblast growth factor receptor 1 [FGFR1] (inhibitor, inhibition; pKd 7.0-10.0; human)
2. fibroblast growth factor receptor 2 [FGFR2] (inhibitor, inhibition; pKd 7.0-10.0; human)
3. fibroblast growth factor receptor 3 [FGFR3] (inhibitor, inhibition; pKd 7.0-10.0; human)
4. fibroblast growth factor receptor 4 [FGFR4] (inhibitor, inhibition; pKd 7.0-10.0; human)

Ligand: TYRA-200